IgSF CAM signaling
KEGG reference pathway map04517

[Interactions and regulation (gene names of Homo sapiens (human))]
* Key: -> activation, -| inhibition, => induced expression, =| repressed expression, --- binding, -+- dissociation, ..> indirect effect, -/- lost interaction, ... state change.
* NRCAM --- NRCAM
* NRCAM -> the complex of NRP2 + PLXNA1 group (PLXNA1, PLXNA2, PLXNA3, PLXNA4); ANK2/ANK3; EZR; KCNQ2/KCNQ3
* ANK2/ANK3 --- SPTBN5 group (SPTBN5, SPTBN4, SPTAN1, SPTBN1, SPTBN2)
* EZR --- ACTB/ACTG1
* F11R --- F11R
* F11R -> AFDN; RAPGEF6/RAPGEF2; the complex of PARD3 + PARD6A/PARD6G/PARD6B + PRKCI; TJP1/TJP2
* RAPGEF6/RAPGEF2 -> RAP1A/RAP1B
* AFDN -> RAP1A/RAP1B
* NFASC --- NRCAM
* CNTN1/CNTN2 --- NRCAM
* GLDN --- NRCAM
* NTN1 --- DCC
* DCC -> PTK2; NCK1; PAK1; PLCG1/PLCG2
* PTK2 -> FYN/SRC
* FYN/SRC -> RHOA
* PLCG1/PLCG2 -> D-myo-Inositol 1,4,5-trisphosphate
* PAK1 -> CDC42; RAC1
* NCK1 -> CDC42; RAC1
* NTN1 --- the complex of UNC5D group (UNC5D, UNC5B, UNC5C, UNC5A) + DCC
* the complex of UNC5D group + DCC -> PTPN11
* SRC -> the complex of UNC5D group + DCC (phosphorylation)
* PTK2 -> the complex of UNC5D group + DCC (phosphorylation)
* ITGA5/ITGB3 --- F11R
* ITGAL/ITGB2 --- F11R
* JAM2/JAM3 --- JAM2
* JAM2 -> the complex of PARD3 + PARD6A/PARD6G/PARD6B + PRKCI; TJP1/TJP2
* ITGA4/ITGB1 --- JAM2
* JAM2/JAM3 --- JAM3
* JAM3 -> the complex of PARD3 + PARD6A/PARD6G/PARD6B + PRKCI; TJP1/TJP2
* CXADR --- JAM3
* ITGAM/ITGB2 --- JAM3
* L1CAM --- L1CAM
* L1CAM -> KDR; FGFR1; the complex of NRP1 + PLXNA1 group; ANK2/ANK3; EZR; MAP2
* MAP2 --- TUBA1B group (TUBA1B, TUBB3, TUBB4A, TUBB4B, TUBA3E, TUBA3D, TUBB, TUBB8B, TUBB8, TUBB2B, TUBA8, TUBA4A, TUBA3C, TUBB2A, TUBA1A, TUBAL3, TUBB1, TUBB6, TUBA1C, 124908013, 124908015, 124908041)
* CNTN1/CNTN2 --- L1CAM
* GLDN --- NFASC
* NFASC -> ANK2/ANK3; EZR; SCN8A
* SLIT1/SLIT2 --- ROBO1/ROBO2
* ROBO1/ROBO2 -> SRGAP2/SRGAP1/SRGAP3; ABL1
* ROBO1/ROBO2 -| AKT3/AKT1/AKT2
* ABL1 -| CTNNB1 (phosphorylation)
* CTNNB1 --- CDH2
* SRGAP2/SRGAP1/SRGAP3 -| CDC42; RHOA
* AKT3/AKT1/AKT2 -| GSK3B (phosphorylation)
* GSK3B -| CTNNB1 (phosphorylation)
* ROBO3 -> ROBO1/ROBO2
* ITGAX/ITGB2 --- JAM3
* ITGA5/ITGB3 --- JAM3
* IGSF5 --- IGSF5
* IGSF5 -> MAGI1
* JAML/JAM3 --- CXADR
* CXADR -> TJP1; MPDZ; MAGI1; RAPGEF6
* MAGI1 -> RAP1A/RAP1B
* RAPGEF6 -> RAP1A/RAP1B
* CXADR --- CXADR
* NRCAM --- NFASC
* the complex of CNTNAP1 + CNTN1 --- NFASC
* SLIT2 --- ROBO2
* ROBO2 -| NCK1
* ROBO2 -> SRGAP2/SRGAP1/SRGAP3
* SRGAP2/SRGAP1/SRGAP3 -| the complex of MYH9 group (MYH9, MYH10, MYH11, MYH14) + MYL12B group (MYL12B, MYL9, MYL12A, MYL6B, MYL6)
* NCK1 -> the complex of WASL + PAK4 group (PAK4, PAK1, PAK2, PAK3, PAK6, PAK5, BUB1B-PAK6)
* the complex of WASL + PAK4 group -> ACTB/ACTG1
* NPHS1 -> NCK1
* ESAM --- ESAM
* ESAM -> MAGI1
* CLMP --- CLMP
* CLMP -> TJP1
* JAML --- JAML
* CXADR --- JAML
* CNTN1 --- CNTN1
* CNTN1 -> EPB41L1/EPB41L2/EPB41L3; FYN
* EPB41L1/EPB41L2/EPB41L3 --- SPTAN1/SPTBN2
* NFASC --- CNTN1
* L1CAM --- CNTN1
* NRCAM --- CNTN1
* PTPRZ1 --- CNTN1
* CNTN2 --- CNTN2
* CNTN2 -> EPB41L1/EPB41L2/EPB41L3; KCNA1 group (KCNA1, KCNA2, KCNA4, KCNA6); LYN
* CNTNAP1 -> CNTN1
* SLIT2 --- the complex of ROBO1 + ROBO4
* the complex of ROBO1 + ROBO4 -> UNC5D group; CDC42; PXN; GIT1
* UNC5D group -| KDR
* GIT1 -| ARF6
* ARF6 -> RAC1
* PXN -| ARF6
* CDC42 -> BAIAP2
* BAIAP2 -> ACTB/ACTG1 (indirect effect)
* SLIT3 --- the complex of ROBO1 + ROBO4
* ITGA4/ITGB1 --- JAML
* PTPRD/PTPRF/PTPRS --- PTPRD/PTPRF/PTPRS
* PTPRD/PTPRF/PTPRS -> PPFIA4 group (PPFIA4, PPFIA2, PPFIA1, PPFIA3); the complex of CASKIN2/CASKIN1 + CASK; TRIO
* PPFIA4 group -> ERC1; RIMS1; GIT1; GRIP1/GRIP2
* TRIO -> RHOA; RAC1
* LRFN5/LRFN4 --- PTPRD/PTPRF/PTPRS
* LRRC4B --- PTPRD/PTPRF/PTPRS
* LRRC4C --- PTPRF
* NCAM1/NCAM2 --- CNTN2
* L1CAM --- CNTN2
* NRCAM --- CNTN2
* APP --- CNTN2
* PTPRZ1 --- CNTN2
* CNTNAP2 -> CNTN2
* NPHS1 --- NPHS1; KIRREL1/KIRREL2/KIRREL3
* KIRREL1/KIRREL2/KIRREL3 -> CD2AP; TJP1; NCK1/NCK2; the complex of PARD3 + PARD6A/PARD6G/PARD6B + PRKCI; CASK
* NCK1/NCK2 -> WASL (indirect effect)
* WASL -> ARPC5 group (ARPC5, ARPC4, ARPC3, ARPC1B, ACTR3, ACTR2, ARPC2, ARPC1A, ACTR3B, ACTR3C, ARPC5L) (indirect effect)
* ARPC5 group -> ACTB/ACTG1
* TJP1 -> MAGI1/MAGI2 (indirect effect)
* MAGI1/MAGI2 -> ACTB/ACTG1
* CD2AP -> NPHS2 (indirect effect)
* NPHS2 -> TRPC6; ACTB/ACTG1
* NPHS1 -> CD2AP; TJP1; NCK1/NCK2; the complex of PARD3 + PARD6A/PARD6G/PARD6B + PRKCI
* KIRREL1/KIRREL2/KIRREL3 --- NPHS1; KIRREL1/KIRREL2/KIRREL3
* NTRK3 --- PTPRS
* PTPRS -> CTNNB1 (dephosphorylation)
* CTNNB1 --- CDH1
* LRRTM4 --- PTPRS
* SLITRK1 group (SLITRK1, SLITRK4, SLITRK5, SLITRK6, SLITRK2) --- PTPRS
* IL1RAPL1/IL1RAPL2 --- PTPRD
* PTPRD -> MTSS2/MTSS1
* IL1RAP --- PTPRD
* NLGN4Y group (NLGN4Y, NLGN1, NLGN3, NLGN4X, NLGN2) --- PTPRD
* MPZ --- MPZ
* MPZ -> PMP2; PMP22; MBP
* FGA/FGB/FGG --- ICAM1
* ICAM1 -> PRKCA/PRKCB/PRKCG (indirect effect) via Calcium cation
* ICAM1 -> RHOA/RAC1 (indirect effect)
* ICAM1 -> MSN/RDX/EZR; ACTN4/ACTN1
* RHOA/RAC1 -> PTK2; BCAR1; PXN; MYLK4 group (MYLK4, MYLK, MYLK2, MYLK3) (indirect effect)
* RHOA/RAC1 -> MSN/RDX/EZR; ACTN4/ACTN1
* ACTN4/ACTN1 --- ACTB/ACTG1
* MSN/RDX/EZR --- ACTB/ACTG1
* PRKCA/PRKCB/PRKCG -> MAPK14 group (MAPK14, MAPK11, MAPK13, MAPK12); MAPK8/MAPK9/MAPK10; MAPK1/MAPK3 (indirect effect)
* ITGAM/ITGB2 --- ICAM1; ICAM2
* ICAM2 -> MSN/RDX/EZR; ACTN4/ACTN1
* ITGAL/ITGB2 --- ICAM1; ICAM2; ICAM3
* ICAM3 -> MSN/RDX/EZR; ACTN4/ACTN1
* SLITRK1/SLITRK3/SLITRK2 --- PTPRD
* NECTIN3/NECTIN1/NECTIN4 --- NECTIN1
* NECTIN1 -> AFDN
* AFDN -> LMO7; SSX2IP; ACTN4/ACTN1; SORBS1; VCL; CDC42
* SSX2IP -> ACTB/ACTG1
* LMO7 -> ACTB/ACTG1
* ACTN4/ACTN1 -> ACTB/ACTG1
* CDC42 -> IQGAP1 (indirect effect)
* RAP1A/RAP1B -> IQGAP1 (indirect effect)
* SORBS1 -> ACTB/ACTG1
* VCL -> ACTB/ACTG1
* CD96 --- NECTIN1
* NECTIN3/NECTIN2 --- NECTIN2
* NECTIN2 -> AFDN
* TIGIT --- NECTIN2
* GD1b/D-Galactosyl-N-acetyl-D-galactosaminyl-(N-acetylneuraminyl)-D-galactosyl-D-glucosylceramide/N-Acetylneuraminyl-D-galactosyl-N-acetyl-D-galactosaminyl-(N-acetylneuraminyl)-D-galactosyl-D-glucosylceramide --- MAG
* MAG -> TUBA1B group; DYNLL2/DYNLL1
* CLEC4M/CD209 --- ICAM2; ICAM3
* SLAMF1 --- SLAMF1
* SLAMF1 -> SH2D1A; SH2D1B; PTPN6/PTPN11; INPP5D; CSK
* SH2D1A -> FYN/LCK
* FYN/LCK -> PRKCQ; INPP5D (phosphorylation)
* INPP5D -> DOK1/DOK2 (indirect effect)
* DOK1/DOK2 -> RASA1 (indirect effect)
* SH2D1B -> FYN
* FYN -> PLCG1/PLCG2 (phosphorylation)
* PLCG1/PLCG2 -> Calcium cation (indirect effect)
* PLCG1/PLCG2 -> MAPK1/MAPK3 (indirect effect)
* CD244 --- CD48
* CD48 -> SH2D1A; SH2D1B; PTPN6/PTPN11; INPP5D; CSK
* CD226 --- NECTIN2
* NECTIN3 group (NECTIN3, PVR, NECTIN1, NECTIN2, NECTIN4) --- NECTIN3
* NECTIN3 -> AFDN
* TIGIT --- NECTIN3
* NECTIN1/NECTIN4 --- NECTIN4
* NECTIN4 -> AFDN
* CADM4 group (CADM4, CADM1, CADM2, CADM3, NECTIN1) --- CADM3
* CADM3 -> CASK; MPP3/PALS2; EPB41L1/EPB41L2/EPB41L3
* MPP3/PALS2 -> ACTB/ACTG1 (indirect effect)
* CASK -> ACTB/ACTG1 (indirect effect)
* EPB41L1/EPB41L2/EPB41L3 -> ACTB/ACTG1 (indirect effect)
* CADM1 group (CADM1, CADM2, NECTIN3, CADM3) --- CADM1
* CADM1 -> CASK; MPP3/PALS2; EPB41L1/EPB41L2/EPB41L3
* CD2 --- CD48
* LY9 --- LY9
* LY9 -> SH2D1A; SH2D1B; PTPN6/PTPN11; INPP5D; CSK
* CD48 --- CD244
* CD244 -> SH2D1A; SH2D1B; PTPN6/PTPN11; INPP5D; CSK
* CD84 --- CD84
* CD84 -> SH2D1A; SH2D1B; PTPN6/PTPN11; INPP5D; CSK
* SLAMF6 --- SLAMF6
* SLAMF6 -> SH2D1A; SH2D1B; PTPN6/PTPN11; INPP5D; CSK
* SLAMF7 --- SLAMF7
* SLAMF7 -> SH2D1A; SH2D1B; PTPN6/PTPN11; INPP5D; CSK
* CRTAM --- CADM1
* PVR/NECTIN2 --- CD226
* CD226 -> the complex of ITGAL/ITGB2 + FYN; GRB2
* GRB2 -> LCP2
* GRB2 -> PIK3CA group (PIK3CA, PIK3CB, PIK3CD, PIK3R1, PIK3R2, PIK3R3, P3R3URF-PIK3R3) (indirect effect)
* PIK3CA group -> AKT3/AKT1/AKT2 (indirect effect)
* AKT3/AKT1/AKT2 -| FOXO1 (phosphorylation)
* LCP2 -> VAV3/VAV1/VAV2 (indirect effect)
* VAV3/VAV1/VAV2 -> PLCG1/PLCG2 (indirect effect)
* CD80 --- CD28
* CD28 -> PIK3CA group; GRB2
* PIK3CA group -> PDPK1 (indirect effect)
* PDPK1 -> AKT3/AKT1/AKT2 (indirect effect)
* CD86 --- CD28
* NECTIN3/PVR/NECTIN2 --- TIGIT
* TIGIT -> GRB2
* GRB2 -> INPP5D
* INPP5D -| MAP2K1/MAP2K2; PIK3CA group; TRAF6 (indirect effect)
* PVR/NECTIN1 --- CD96
* CD96 -> GRB2

[Orthologs on the map]
* myosin-light-chain kinase (MYLK, K00907) [EC 2.7.11.18]: human MYLK4, MYLK, MYLK2, MYLK3
* phosphatidylinositol-4,5-bisphosphate 3-kinase catalytic subunit alpha/beta/delta (PIK3CA_B_D, K00922) [EC 2.7.1.153]: human PIK3CA, PIK3CB, PIK3CD, PIK3CG
* phosphatidylinositol phospholipase C, gamma-1 (PLCG1, K01116) [EC 3.1.4.11]: human PLCG1
* catenin beta 1 (CTNNB1, K02105): human CTNNB1
* phosphoinositide-3-kinase regulatory subunit alpha/beta/delta (PIK3R1_2_3, K02649): human P3R3URF-PIK3R3, PIK3R5, PIK3R1, PIK3R2, PIK3R3
* classical protein kinase C alpha type (PRKCA, K02677) [EC 2.7.11.13]: human PRKCA, PRKCB, PRKCG; budding yeast PKC1
* glycogen synthase kinase 3 beta (GSK3B, K03083) [EC 2.7.11.26]: human GSK3B
* phosphatidylinositol-3,4,5-trisphosphate 5-phosphatase 1 (SHIP1, INPP5D, K03084) [EC 3.1.3.86]: human INPP5D
* TNF receptor-associated factor 6 (TRAF6, K03175) [EC 2.3.2.27]: human TRAF6
* fibrinogen alpha chain (FGA, K03903): human FGA
* fibrinogen beta chain (FGB, K03904): human FGB
* fibrinogen gamma chain (FGG, K03905): human FGG
* partitioning defective protein 3 (PARD3, K04237): human PARD3
* Ras GTPase-activating protein 1 (RASA1, RASGAP, K04352): human RASA1
* Ras-related protein Rap-1A (RAP1A, K04353): human RAP1A
* fibroblast growth factor receptor 1 (FGFR1, CD331, K04362) [EC 2.7.10.1]: human FGFR1
* growth factor receptor-bound protein 2 (GRB2, K04364): human GRB2
* mitogen-activated protein kinase kinase 1 (MAP2K1, MEK1, K04368) [EC 2.7.12.2]: human MAP2K1
* mitogen-activated protein kinase kinase 2 (MAP2K2, MEK2, K04369) [EC 2.7.12.2]: human MAP2K2
* mitogen-activated protein kinase 1/3 (ERK, MAPK1_3, K04371) [EC 2.7.11.24]: human MAPK1, MAPK3; budding yeast FUS3, KSS1
* Ras-related C3 botulinum toxin substrate 1 (RAC1, K04392): human RAC1
* cell division control protein 42 (CDC42, K04393): human CDC42; budding yeast CDC42
* p21-activated kinase 1 (PAK1, K04409) [EC 2.7.11.1]: human PAK1; budding yeast STE20
* p21-activated kinase 2 (PAK2, K04410) [EC 2.7.11.1]: human PAK2
* mitogen-activated protein kinase 8/9/10 (c-Jun N-terminal kinase) (JNK, K04440) [EC 2.7.11.24]: human MAPK8, MAPK9, MAPK10
* p38 MAP kinase (P38, K04441) [EC 2.7.11.24]: human MAPK14, MAPK11, MAPK13, MAPK12; budding yeast HOG1
* RAC serine/threonine-protein kinase (AKT, K04456) [EC 2.7.11.1]: human AKT3, AKT1, AKT2
* Ras homolog gene family, member A (RHOA, K04513): human RHOA; budding yeast RHO1
* amyloid beta A4 protein (APP, K04520): human APP
* interleukin 1 receptor accessory protein (IL1RAP, K04723): human IL1RAP
* voltage-gated sodium channel type VIII alpha (SCN8A, NAV1.6, K04840): human SCN8A
* potassium voltage-gated channel Shaker-related subfamily A member 1 (KCNA1, KV1.1, K04874): human KCNA1
* potassium voltage-gated channel Shaker-related subfamily A member 2 (KCNA2, KV1.2, K04875): human KCNA2
* potassium voltage-gated channel Shaker-related subfamily A member 4 (KCNA4, KV1.4, K04877): human KCNA4
* potassium voltage-gated channel Shaker-related subfamily A member 6 (KCNA6, KV1.6, K04879): human KCNA6
* potassium voltage-gated channel KQT-like subfamily member 2 (KCNQ2, KV7.2, K04927): human KCNQ2
* potassium voltage-gated channel KQT-like subfamily member 3 (KCNQ3, KV7.3, K04928): human KCNQ3
* transient receptor potential cation channel subfamily C member 6 (TRPC6, K04969): human TRPC6
* kinase insert domain protein receptor (KDR, VEGFR2, K05098) [EC 2.7.10.1]: human KDR
* neurotrophic tyrosine kinase, receptor type 3 (NTRK3, TRKC, K05101) [EC 2.7.10.1]: human NTRK3
* interleukin 1 receptor accessory protein-like (IL1RAPL, IL1R8_9, K05170): human IL1RAPL1, IL1RAPL2
* CD80 antigen (CD80, K05412): human CD80
* CD86 antigen (CD86, K05413): human CD86
* BAI1-associated protein 2 (BAIAP2, IRSP53, K05627): human BAIAP2
* atrophin-1 interacting protein 1 (AIP1, K05629): human MAGI2
* atrophin-1 interacting protein 3 (BAI1-associated protein 1) (AIP3, WWP3, K05631): human MAGI1
* cadherin 1, type 1, E-cadherin (CDH1, CDHE, K05689): human CDH1
* actin beta/gamma 1 (ACTB_G1, K05692): human ACTB, ACTG1
* receptor-type tyrosine-protein phosphatase F (PTPRF, LAR, K05695) [EC 3.1.3.48]: human PTPRF
* tyrosine-protein phosphatase non-receptor type 6 (PTPN6, SHP1, K05697) [EC 3.1.3.48]: human PTPN6
* actinin alpha 1/4 (ACTN1_4, K05699): human ACTN4, ACTN1, ACTN2, ACTN3
* vinculin (VCL, K05700): human VCL
* tight junction protein 1 (TJP1, ZO1, K05701): human TJP1
* afadin (AF6, MLLT4, K05702): human AFDN
* tyrosine-protein kinase Fyn (FYN, K05703) [EC 2.7.10.2]: human FYN
* tyrosine-protein kinase Src (SRC, K05704) [EC 2.7.10.2]: human SRC
* integrin alpha L (ITGAL, CD11a, K05718): human ITGAL
* integrin beta 1 (ITGB1, CD29, K05719): human ITGB1
* focal adhesion kinase 1 (PTK2, FAK, K05725) [EC 2.7.10.2]: human PTK2
* breast cancer anti-estrogen resistance 1 (BCAR1, CAS, K05726): human BCAR1
* C-terminal Src kinase (CSK, K05728) [EC 2.7.10.4]: human CSK
* guanine nucleotide exchange factor VAV (VAV, K05730): human VAV3, VAV1, VAV2
* p21-activated kinase 3 (PAK3, MRX30, K05733) [EC 2.7.11.1]: human PAK3
* p21-activated kinase 4 (PAK4, K05734) [EC 2.7.11.1]: human PAK4
* p21-activated kinase 6 (PAK6, K05735) [EC 2.7.11.1]: human BUB1B-PAK6, PAK6
* p21-activated kinase 5 (PAK5, PAK7, K05736) [EC 2.7.11.1]: human PAK5
* G protein-coupled receptor kinase interactor 1 (GIT1, K05737): human GIT1
* actin related protein 2/3 complex, subunit 5 (ARPC5, K05754): human ARPC5, ARPC5L; budding yeast ARC15
* actin related protein 2/3 complex, subunit 4 (ARPC4, K05755): human ARPC4; budding yeast ARC19
* actin related protein 2/3 complex, subunit 3 (ARPC3, K05756): human ARPC3; budding yeast ARC18
* actin related protein 2/3 complex, subunit 1A/1B (ARPC1A_B, K05757): human ARPC1B, ARPC1A; budding yeast ARC40
* actin related protein 2/3 complex, subunit 2 (ARPC2, K05758): human ARPC2; budding yeast ARC35
* paxillin (PXN, K05760): human PXN
* radixin (RDX, K05762): human RDX
* moesin (MSN, K05763): human MSN
* tyrosine-protein kinase Lyn (LYN, K05854) [EC 2.7.10.2]: human LYN
* lymphocyte cell-specific protein tyrosine kinase (LCK, K05856) [EC 2.7.10.2]: human LCK
* phosphatidylinositol phospholipase C, gamma-2 (PLCG2, K05859) [EC 3.1.4.11]: human PLCG2
* atypical protein kinase C iota type (PRKCI, K06069) [EC 2.7.11.13]: human PRKCI, PRKCZ
* poliovirus receptor-related protein 1 (NECTIN1, PVRL1, K06081): human NECTIN1
* F-box protein 20 (LMO7, FBXO20, K06084): human LMO7
* synovial sarcoma, X breakpoint 2 interacting protein (SSX2IP, ADIP, K06085): human SSX2IP
* sorbin and SH3 domain containing protein 1 (SORBS1, SH3D5, K06086): human SORBS1
* junctional adhesion molecule 1 (F11R, JAM1, K06089): human F11R
* partitioning defective protein 6 (PARD6, K06093): human PARD6A, PARD6G, PARD6B
* multiple PDZ domain protein (MPDZ, MUPP1, K06095): human MPDZ
* tight junction protein 2 (TJP2, ZO2, K06098): human TJP2
* calcium/calmodulin-dependent serine protein kinase (CASK, K06103) [EC 2.7.11.1]: human CASK
* spectrin alpha, non-erythrocytic (fodrin) (SPTAN, K06114): human SPTAN1
* spectrin beta, non-erythrocytic 1/4/5 (SPTBN1_4_5, K06115): human SPTBN5, SPTBN4, SPTBN1
* 3-phosphoinositide dependent protein kinase-1 (PDPK1, K06276) [EC 2.7.11.1]: human PDPK1; budding yeast PKH3, PKH1, PKH2
* T-cell surface glycoprotein CD2 (CD2, K06449): human CD2
* integrin alpha M (ITGAM, CD11b, K06461): human ITGAM
* integrin alpha X (ITGAX, CD11c, K06462): human ITGAX
* integrin beta 2 (ITGB2, CD18, K06464): human ITGB2
* CD28 antigen (CD28, K06470): human CD28
* CD48 antigen (CD48, BCM1, K06479): human CD48
* integrin alpha 4 (ITGA4, CD49d, K06483): human ITGA4
* integrin alpha 5 (ITGA5, CD49e, K06484): human ITGA5
* intercellular adhesion molecule 3 (ICAM3, CD50, K06486): human ICAM3
* intercellular adhesion molecule 1 (ICAM1, CD54, K06490): human ICAM1
* neural cell adhesion molecule (NCAM, CD56, K06491): human NCAM1, NCAM2
* integrin beta 3 (ITGB3, CD61, K06493): human ITGB3
* CD84 antigen (CD84, K06511): human CD84
* CD96 antigen (CD96, K06517): human CD96
* intercellular adhesion molecule 2 (ICAM2, CD102, K06523): human ICAM2
* poliovirus receptor-related protein 2 (NECTIN2, PVRL2, K06531): human NECTIN2
* signaling lymphocytic activation molecule family member 1 (SLAMF1, CD150, K06536): human SLAMF1
* poliovirus receptor (PVR, NECL5, K06539): human PVR
* L1 cell adhesion molecule (L1CAM, CD171, K06550): human L1CAM
* C-type lectin domain family 4 member L/M (CLEC4L_M, DC-SIGN, K06563): human CLEC4M, CD209
* CD226 antigen (CD226, DNAM1, K06567): human CD226
* lymphocyte antigen 9 (LY9, CD229, K06570): human LY9
* natural killer cell receptor 2B4 (CD244, K06582): human CD244
* poliovirus receptor-related protein 3 (NECTIN3, PVRL3, K06592): human NECTIN3
* poliovirus receptor-related 4 (NECTIN4, PVRL4, K06593): human NECTIN4
* abelson tyrosine-protein kinase 1 (ABL1, K06619) [EC 2.7.10.2]: human ABL1
* neuropilin 1 (NRP1, CD304, K06724): human NRP1
* SLAM family member 7 (SLAMF7, CD319, K06733): human SLAMF7
* junctional adhesion molecule 2 (JAM2, CD322, K06735): human JAM2
* cadherin 2, type 1, N-cadherin (CDH2, CDHN, K06736): human CDH2
* roundabout, axon guidance receptor 1 (ROBO1, K06753): human ROBO1
* roundabout, axon guidance receptor 2 (ROBO2, K06754): human ROBO2
* roundabout, axon guidance receptor 3 (ROBO3, K06755): human ROBO3
* neuronal cell adhesion molecule (NRCAM, K06756): human NRCAM
* neurofascin (NFASC, K06757): human NFASC
* contactin 1 (CNTN1, K06759): human CNTN1
* contactin 2 (CNTN2, K06760): human CNTN2
* deleted in colorectal carcinoma (DCC, K06765): human DCC
* myelin protein zero (MPZ, K06770): human MPZ, MPZL1
* myelin associated glycoprotein (MAG, GMA, K06771): human MAG
* receptor-type tyrosine-protein phosphatase delta (PTPRD, K06777) [EC 3.1.3.48]: human PTPRD
* receptor-type tyrosine-protein phosphatase S (PTPRS, K06778) [EC 3.1.3.48]: human PTPRS
* cell adhesion molecule 3 (CADM3, IGSF4B, K06780): human CADM3
* cell adhesion molecule 1 (CADM1, IGSF4, K06781): human CADM1
* cell adhesion molecule 2 (CADM2, IGSF4D, K06782): human CADM2
* cell adhesion molecule 4 (CADM4, IGSF4C, K06783): human CADM4
* roundabout, axon guidance receptor 4 (ROBO4, K06784): human ROBO4
* junctional adhesion molecule 3 (JAM3, K06785): human JAM3
* junctional adhesion molecule 4 (JAM4, JCAM, K06786): human IGSF5
* endothelial cell adhesion molecule (ESAM, K06787): human ESAM
* coxsackievirus and adenovirus receptor (CXADR, CAR, K06788): human CXADR
* adipocyte-specific adhesion molecule (ASAM, CLMP, K06789): human CLMP
* neuropilin 2 (NRP2, K06819): human NRP2
* plexin A (PLXNA, K06820): human PLXNA1, PLXNA2, PLXNA3, PLXNA4
* slit 1 (SLIT1, K06838): human SLIT1
* slit 2 (SLIT2, K06839): human SLIT2
* netrin 1 (NTN1, K06843): human NTN1
* slit 3 (SLIT3, K06850): human SLIT3
* forkhead box protein O1 (FOXO1, K07201): human FOXO1
* tyrosine-protein phosphatase non-receptor type 11 (PTPN11, SHP2, K07293) [EC 3.1.3.48]: human PTPN11
* lymphocyte cytosolic protein 2 (LCP2, K07361): human LCP2
* NCK adaptor protein 1 (NCK1, K07365): human NCK1, NCK2
* tubulin alpha (TUBA, K07374): human TUBA1B, TUBA3E, TUBA3D, TUBA8, TUBA4A, TUBA3C, TUBA1A, TUBAL3, TUBA4B, TUBA1C; budding yeast TUB1, TUB3
* tubulin beta (TUBB, K07375): human TUBB3, TUBB4A, TUBB4B, 124908013, 124908015, 124908041, TUBB, TUBB8B, TUBB8, TUBB2B, TUBB2A, TUBB1, TUBB6; budding yeast TUB2
* neuroligin (NLGN, K07378): human NLGN4Y, NLGN1, NLGN3, NLGN4X, NLGN2
* contactin associated protein 1 (CNTNAP1, K07379): human CNTNAP1
* contactin associated protein-like 2 (CNTNAP2, K07380): human CNTNAP2
* netrin receptor unc-5 (UNC5, K07521): human UNC5D, UNC5B, UNC5C, UNC5A
* netrin-G1 ligand (LRRC4C, NGL1, K07523): human LRRC4C
* SLIT-ROBO Rho GTPase activating protein (SRGAP, K07526): human SRGAP2, SRGAP1, SRGAP3
* Ras-related protein Rap-1B (RAP1B, K07836): human RAP1B; budding yeast RSR1
* ADP-ribosylation factor 6 (ARF6, K07941): human ARF6; budding yeast ARF3
* SH2 domain-containing protein 1B (SH2D1B, EAT2, K07989): human SH2D1B
* SH2 domain-containing protein 1A (SH2D1A, SAP, K07990): human SH2D1A
* ezrin (EZR, VIL2, K08007): human EZR
* Rap guanine nucleotide exchange factor 2 (RAPGEF2, PDZGEF1, K08018): human RAPGEF2
* Rap guanine nucleotide exchange factor 6 (RAPGEF6, PDZGEF2, K08020): human RAPGEF6
* receptor-type tyrosine-protein phosphatase zeta (PTPRZ, K08114) [EC 3.1.3.48]: human PTPRZ1
* triple functional domain protein (TRIO, K08810) [EC 2.7.11.1]: human TRIO
* ankyrin-2 (ANK2, ANKB, K09255): human ANK2
* ankyrin-3 (ANK3, ANKG, K09259): human ANK3
* myosin heavy chain 9/10/11/14 (MYH9s, K10352): human MYH15, MYH1, MYH2, MYH3, MYH4, MYH6, MYH7, MYH8, MYH9, MYH10, MYH11, MYH7B, MYH14, MYH13; budding yeast MYO1
* dynein light chain LC8-type (DYNLL, K10418): human DYNLL2, DYNLL1; budding yeast DYN2
* microtubule-associated protein 2 (MAP2, K10430): human MAP2
* myosin light chain 6 (MYL6, K12751): human MYL6B, MYL6
* myosin regulatory light chain 9 (MYL9, K12755): human MYL9
* myosin regulatory light chain 12 (MYL12, K12757): human MYL12B, MYL12A
* CD2-associated protein (CD2AP, K13738): human CD2AP
* arrestin-2 (ARR2, K13805)
* docking protein 1 (DOK1, K14752): human DOK1
* regulating synaptic membrane exocytosis protein 1 (RIMS1, RIM1, K15291): human RIMS1
* ELKS/RAB6-interacting/CAST family member 1 (ERC1, CAST2, K16072): human ERC1
* T-cell immunoreceptor with Ig and ITIM domains (TIGIT, K16350): human TIGIT
* leucine-rich repeat and fibronectin type-III domain-containing protein 4 (LRFN4, SALM3, K16357): human LRFN4
* leucine-rich repeat and fibronectin type-III domain-containing protein 5 (LRFN5, SALM5, K16358): human LRFN5
* netrin-G3 ligand (LRRC4B, NGL3, K16360): human LRRC4B
* cytotoxic and regulatory T-cell molecule (CRTAM, CD355, K16361): human CRTAM
* gliomedin (GLDN, K16364): human GLDN
* Ras GTPase-activating-like protein IQGAP1 (IQGAP1, K16848): human IQGAP1
* SLAM family member 6 (SLAMF6, CD352, K16852): human SLAMF6
* actin-related protein 2 (ACTR2, ARP2, K17260): human ACTR2; budding yeast ARP2
* myelin basic protein (MBP, K17269): human MBP
* novel protein kinase C theta type (PRKCQ, K18052) [EC 2.7.11.13]: human PRKCQ
* podocin (NPHS2, K18268): human NPHS2
* actin-related protein 3 (ACTR3, ARP3, K18584): human ACTR3, ACTR3B, ACTR3C; budding yeast ARP3
* peripheral myelin protein 22 (PMP22, K19289): human PMP22
* Morbillivirus hemagglutinin glycoprotein (H, K19378)
* classical protein kinase C beta type (PRKCB, K19662) [EC 2.7.11.13]: human PRKCB
* classical protein kinase C gamma type (PRKCG, K19663) [EC 2.7.11.13]: human PRKCG
* NCK adaptor protein 2 (NCK2, GRB4, K19862): human NCK2
* metastasis suppressor protein 1 (MTSS1, K20128): human MTSS2, MTSS1
* docking protein 2 (DOK2, K20234): human DOK2
* glutamate receptor-interacting protein (GRIP, K20251): human GRIP1, GRIP2
* CASK-interacting protein (CASKIN, ANKS5, K21952): human CASKIN2, CASKIN1
* neural Wiskott-Aldrich syndrome protein (WASL, K23612): human WASL; budding yeast LAS17
* spectrin beta, non-erythrocytic 2 (SPTBN2, K23932): human SPTBN2
* band 4.1-like protein 1/2/3 (EPB41L1_2_3, K23961): human EPB41L1, EPB41L2, EPB41L3
* MAGUK p55 subfamily member 3 (MPP3, K24049): human MPP3
* nephrin (NPHS1, K24496): human NPHS1
* myelin P2 protein (PMP2, K24977): human PMP2
* SLIT and NTRK-like protein 1 (SLITRK1, K25832): human SLITRK1
* SLIT and NTRK-like protein 2 (SLITRK2, K25833): human SLITRK2
* SLIT and NTRK-like protein 3 (SLITRK3, K25834): human SLITRK3
* SLIT and NTRK-like protein 4 (SLITRK4, K25835): human SLITRK4
* SLIT and NTRK-like protein 5 (SLITRK5, K25836): human SLITRK5
* SLIT and NTRK-like protein 6 (SLITRK6, K25837): human SLITRK6
* Kirrel/Neph family protein (KIRREL, NEPH, K25874): human KIRREL1, KIRREL2, KIRREL3
* liprin-alpha (PPFIA, K26226): human PPFIA4, PPFIA2, PPFIA1, PPFIA3
* junctional adhesion molecule-like (JAML, K28137): human JAML
* MAGUK p55 subfamily member 6 (MPP6, K28619): human PALS2
* CDK5 and ABL1 enzyme substrate (CABLES, K28621): human CABLES2, CABLES1
* leucine-rich repeat transmembrane neuronal protein 4 (LRRTM4, K28622): human LRRTM4

[Compounds]
* Calcium cation (C00076)
* D-myo-Inositol 1,4,5-trisphosphate (C01245)
* D-Galactosyl-N-acetyl-D-galactosaminyl-(N-acetylneuraminyl)-D-galactosyl-D-glucosylceramide (C04911)
* N-Acetylneuraminyl-D-galactosyl-N-acetyl-D-galactosaminyl-(N-acetylneuraminyl)-D-galactosyl-D-glucosylceramide (C04927)
* GT1b (C06140)
* GD1b (C06141)

[References]
* PubMed ids linked to this entry: 15962512, 18455953, 23183391, 23916315, 24595739, 26909348, 27871938, 30108487, 31258778, 35659057, 36867287, 37251372, 37497439, 38279272, 38391953, 40025835, 40382610, 31939155, 32085570, 33451101, 34966732, 34975399
